Relations of Homo sapiens PDE4C in PhosphoSitePlus, through Pathway Commons

PDE4C has its phosphorylation controlled by MAPK1 [PMID 11030732]; PRKACA [PMID 12023945].